Reaction: 5-guanidino-2-oxopentanoate + NH4(+) + H2O2 = O2 + L-arginine + H2O
Mass and charge balanced.

The same reaction in each source database:
- BiGG: Hydrogen peroxide + Ammonium + 2-Oxoarginine = L-Arginine + H2O H2O + O2 O2
- KEGG: L-Arginine + H2O + Oxygen <=> 5-Guanidino-2-oxopentanoate + Ammonia + Hydrogen peroxide
- MetaCyc: L-arginine + H2O + dioxygen => 5-guanidino-2-oxopentanoate + ammonium + hydrogen peroxide
- Rhea: L-arginine + O2 + H2O = 5-guanidino-2-oxopentanoate + H2O2 + NH4(+)
- SABIO-RK: H2O + L-Arginine + O2 = NH3 + H2O2 + 5-Guanidino-2-oxopentanoate
- ModelSEED: H2O + O2 + L-Arginine = NH3 + H2O2 + 2-Oxoarginine
- ModelSEED: H2O + O2 + L-Arginine = NH3 + H2O2 + 2-Oxo-5-guanidinopentanoate
- ModelSEED: H2O + O2 + L-Arginine = H2O2 + 2-Oxo-5-guanidinopentanoate + NH4+

Names: L-arginine oxidoreductase; L-arginine:oxygen oxidoreductase (deaminating); ARG-OXIDATION-RXN.c; ARG-OXIDATION-RXN.p; L-amino-acid oxidase; L-arginine oxidase
EC numbers: 1.4.3.-; 1.4.3.2 (L-amino-acid oxidase); 1.4.3.25 (L-arginine oxidase)
Source identifiers: BiGG ARGDHpp, KEGG R11604, MetaCyc ARG-OXIDATION-RXN, Rhea 51404, SABIO-RK 968, ModelSEED rxn00398, ModelSEED rxn27715, ModelSEED rxn42827
MetaNetX MNXR115705
